Scandoside methyl ester
KEGG compound C09798

Properties:
Formula: C17H24O11
Exact mass: 404.1319
Mol weight: 404.37

Classification:
Phytochemical compounds > Terpenoids > Monoterpenoids (C10) > Iridoids
Glycosides > O-glycosides > Iridoid glycosides

Cross-references:
CAS: 27530-67-2
PubChem: 11986
KNApSAcK: C00003097
NIKKAJI: J17.095J
